Comprehensive network map of IL-17A signaling pathway
A comprehensive network map of IL-17A signaling pathway. D. A. B. Rex, et al. J Cell Commun Signal. 2023 Mar;17(1):209-215. PMC9284958, F1

Schematic representation of IL-17A signaling pathway

Possible Homo sapiens genes, matched automatically to the figure's text: MICE, TEK, HT, RELA, STAT1, LIF
